Curated chemical-gene interactions, Comparative Toxicogenomics Database
Organism: Oryctolagus cuniculus

The compound affects the expression of protein:
- AIFM1, BCL2, PTGS2 (PMID 16912651)

The compound affects the activity of protein:
- CASP3, MPO, TNNI3 (PMID 16912651)

The compound affects the expression of mRNA:
- FASLG (PMID 16912651)

Interactions in context:
- the compound affects the localization of and results in increased activity of PPARA protein (PMID 16912651)
- the compound affects the localization of and results in increased activity of PPARG protein (PMID 16912651)

Compound: 15-deoxyprostaglandin J2 (MeSH C477819)
